Apoptosis-inducing factor 2 (gene AIFM2, UniProt A5PJM4, BMDBP00889)

Organism: Bos taurus
Type: enzyme
EC: 1.6.5.-
General function: Energy production and conversion
Specific function: Oxidoreductase, which may play a role in mediating a p53/TP53-dependent apoptosis response. Probable oxidoreductase that acts as a caspase-independent mitochondrial effector of apoptotic cell death. Binds to DNA in a sequence-independent manner. May contribute to genotoxin-induced growth arrest (By similarity).

Associated metabolites:
FAD; 6-Hydroxy flavin adenine dinucleotide